Caption: Fibrotic Pathways as a Cornerstone of CRS. Multi-omics studies consistently implicate fibrosis and extracellular matrix (ECM) remodeling as central pathways in CRS pathogenesis. Differentially expressed genes and proteins include fibronectin-1 (FN1), periostin (POSTN), collagens, and cytoskeletal proteins such as vimentin, alongside signaling mediators in the transforming growth factor-β (TGF-β) pathway. Matrix metalloproteinases (MMPs) and related protease inhibitors reflect active ECM turnover and remodeling. Biomarkers of collagen degradation (e.g., urinary fragments, circulating procollagen peptides) may enable early detection of CRS prior to functional decline. Therapeutic targeting of fibrosis through anti-fibrotic drugs, anti-TGF-β strategies, and microRNA modulation is a promising translational direction. Abbreviations: FN1, fibronectin-1; POSTN, periostin; TGFβ, transforming growth factor beta; ECM, extracellular matrix; MMP, matrix metalloproteinase; PRIDE accessions listed in Table S1)
Paper: Genomics and Multi-Omics Perspectives on the Pathogenesis of Cardiorenal Syndrome. Song Peng Ang, et al. Genes (Basel). 2025 Nov;16(11). PMC12652397, F4
Pathway figure: Fibrotic Pathways as a Cornerstone of CRS
